Compound: dTDP-4-oxo-2-deoxy-beta-L-xylose
KEGG compound C21353
Also called: dTDP-4-keto-2-deoxy-beta-L-xylose; dTDP-4-dehydro-2-deoxy-beta-L-xylose

[Properties]
- Formula: C15H22N2O14P2
- Exact mass: 516.0546
- Mol weight: 516.29

[Reactions]
- dTDP-4-oxo-2-deoxy-alpha-D-pentos-2-ene + NADPH + H+ <=> dTDP-4-oxo-2-deoxy-beta-L-xylose + NADP+ (R11474, EC 1.1.1.-)
- dTDP-4-amino-2,4-dideoxy-beta-L-xylose + 2-Oxoglutarate <=> dTDP-4-oxo-2-deoxy-beta-L-xylose + L-Glutamate (R11475, EC 2.6.1.-)

[Pathways]
- Polyketide sugar unit biosynthesis (map00523)
- Biosynthesis of secondary metabolites (map01110)

[Cross-references]
- PubChem: 328082921
